UPF1+UPF2+UPF3B
Organism: Homo sapiens
Identifier: complex of Q92900_Q9BZI7_Q9HAU5

Regulation collected from pathway and interaction resources:
1. CASC3+EIF4A3+MAGOH+RBM8A complex activates UPF1+UPF2+UPF3B [SIGNOR; PMID 18066079]

Intercellular roles and location: intracellular